MNXR197457: 2,2',3,3'-tetrahydroxybiphenyl dioxygenase

Reaction: (2Z,2E)-2-hydroxy-6-oxo-6-(2,3-dihydroxyphenyl)-hexa-2,4-dienoate + H(+) = O2 + biphenyl-2,2',3,3'-tetraol
Mass and charge balanced.
EC numbers: 1.13.11

The same reaction in each source database:
- MetaCyc RXN-13170 (2,2',3,3'-tetrahydroxybiphenyl dioxygenase): 2,2',3,3'-tetrahydroxybiphenyl + dioxygen => (2Z,2E)-2-hydroxy-6-oxo-6-(2,3-dihydroxyphenyl)-hexa-2,4-dienoate + H+
